Cds1, CDP-diacylglycerol synthase 1 (Rattus norvegicus)
=======================================================

Lipid-related gene in the LIPID MAPS Proteome Database (LMP012777). Gene ID 81925. UniProt O35052.

Alternate names: phosphatidate cytidylyltransferase 1; CDS 1; CDP-DG synthase 1; CDP-DAG synthase 1; CDP-DG synthetase 1; CDP-diglyceride synthase 1; CDP-diglyceride synthetase 1; CDP-diglyceride pyrophosphorylase 1; CTP:phosphatidate cytidylyltransferase 1; CDP-diacylglycerol synthase (phosphatidate cytidylyltransferase) 1;
Map Location: 14p22
EC Number: 2.7.7.41
Summary: human homolog catalyzes the conversion of phosphatidic acid to CDP-diacylglycerol [RGD, Feb 2006]
Catalytic Activity: CTP + phosphatidate = diphosphate + CDP- diacylglycerol.
Cofactor: Name=Mg(2+); Xref=ChEBI:CHEBI:18420;
Function: Provides CDP-diacylglycerol, an important precursor for the synthesis of phosphatidylinositol (PtdIns), phosphatidylglycerol, and cardiolipin. Overexpression may amplify cellular signaling responses from cytokines. May also play an important role in the signal transduction mechanism of retina and neural cells (By similarity). May play an important role in phosphoinositide synthesis, prefers 1-stearoyl-2-arachidonoyl phosphatidic acid as substrate
Induction: Activated by GTP. Inhibited by CDP-diacylglycerol (product inhibition).
Pathway: Phospholipid metabolism; CDP-diacylglycerol biosynthesis; CDP-diacylglycerol from sn-glycerol 3-phosphate: step 3/3.
Similarity: Belongs to the CDS family
Subcellular Location: Endoplasmic reticulum membrane ; Multi-pass membrane protein . Note=Cytoplasmic aspect of the endoplasmic reticulum.
Subunit: Interacts with FOS; this interaction may enhance catalytic activity
Tissue Specificity: Brain, retina and testis. Found in cerebellar Purkinje cells, pineal body, inner segment of photoreceptor cells and postmitotic spermatocytes and spermatids.
KEGG pathways: Glycerophospholipid metabolism; Metabolic pathways; Phosphatidylinositol signaling system
Reactome pathways: Glycerophospholipid biosynthesis; Metabolism; Metabolism of lipids and lipoproteins; Phospholipid metabolism; Synthesis of PI
GO function: phosphatidate cytidylyltransferase activity (IDA)
GO process: CDP-diacylglycerol biosynthetic process (ISS); phosphatidylinositol biosynthetic process (ISS)
GO component: endoplasmic reticulum membrane (IDA); integral component of membrane (IEA)
Domains: Phosphatidate cytidylyltransferase; Phosphatidate cytidylyltransferase, eukaryota